MNXR160981: Phospholipase A2 (18:2(9Z,12Z)/16:1(9Z)) (phosphatidylethanolamine)

Reaction: 1-18:2(9Z,12Z)-2-lysophosphatidylethanolamine + (9Z)-hexadecenoate = Phosphatidylethanolamine(18:2(9Z,12Z)/16:1(9Z)) + H2O
Not balanced or not checked.

The same reaction in each source database:
- BiGG PLA2PE_LNA_HDE_c (Phospholipase A2 (18:2(9Z,12Z)/16:1(9Z)) (phosphatidylethanolamine)): H+ + Hexadecenoate (n-C16:1) + 1-18:2(9Z,12Z)-2-lysophosphatidylethanolamine = H2O H2O + Phosphatidylethanolamine(18:2(9Z,12Z)/16:1(9Z))
